Reaction: S-Adenosyl-L-methionine + Chavicol <-> S-Adenosyl-L-homocysteine + Estragole (SABIO-RK)

Ocimum basilicum: (iso)eugenol O-methyltransferase (EC 2.1.1.146), EOMT1 (Q93WU2). Source: Characterization of phenylpropene O-methyltransferases from sweet basil: facile change of substrate specificity and convergent evolution within a plant O-methyltransferase family (PMID 11884690).
  - Chavicol + S-Adenosyl-L-methionine => S-Adenosyl-L-homocysteine + Estragole; rate law Michaelis-Menten; recombinant; pH 7, 30 °C; concentration(S-Adenosyl-L-methionine) 1.5e-05 M, kcat 0.00087 s^-1, Km(Chavicol) 7e-06 M, kcat/Km(Chavicol) 1.3e+08 M^-1 s^-1, Vmax 1.3e-06 katal g^-1
Ocimum basilicum: (iso)eugenol O-methyltransferase (EC 2.1.1.146), CVOMT1 (Q93WU3). Source: Characterization of phenylpropene O-methyltransferases from sweet basil: facile change of substrate specificity and convergent evolution within a plant O-methyltransferase family (PMID 11884690).
  - S-Adenosyl-L-methionine + Chavicol => Estragole + S-Adenosyl-L-homocysteine; rate law Michaelis-Menten; recombinant; pH 7, 30 °C; Km(S-Adenosyl-L-methionine) 5e-06 M, Vmax 1.2e-06 katal g^-1, concentration(Chavicol) 0.0001 M, kcat 0.0008 s^-1
  - S-Adenosyl-L-methionine + Chavicol => S-Adenosyl-L-homocysteine + Estragole; rate law Michaelis-Menten; recombinant; pH 7, 30 °C; concentration(S-Adenosyl-L-methionine) 1.5e-05 M, kcat/Km(Chavicol) 1.3e+08 M^-1 s^-1, Vmax 1.2e-06 katal g^-1, Km(Chavicol) 6e-06 M, kcat 0.0008 s^-1